Olfr1344 (MGI:MGI:3031178)
GO-CAM causal activity model. Organism: Mus musculus.

Annotated activities:
- Or2bd2 acts causally upstream of or within sensory perception of smell [sequence alignment: PMID 14611657]
- Or2bd2 acts causally upstream of or within G protein-coupled receptor signaling pathway [sequence alignment: PMID 14611657]
- Or2bd2 has olfactory receptor activity [sequence alignment: PMID 14611657]
Other statements:
- Or2bd2 (located in membrane) [sequence alignment: PMID 14611657]